Pathway: GMP biosynthesis
Organism: Streptococcus pyogenes serotype M18 (strain MGAS8232)

Class: Purine metabolism

Sub-pathway: GMP from XMP (L-Gln route)
Step 1 of 1: GMP synthase [glutamine-hydrolyzing], gene guaA (spyM18_1155), UniProt P64300, EC 6.3.5.2
  XMP + L-glutamine + ATP + H2O = GMP + L-glutamate + AMP + diphosphate + 2 H(+) [RHEA:11680]
  Function: Catalyzes the synthesis of GMP from XMP.
  Evidence for the pathway: by sequence model
